‘A’- to ‘T’-UPR conversions may promote Beta-cell death in diabetes
Endoplasmic reticulum stress, degeneration of pancreatic islet β-cells, and therapeutic modulation of the unfolded protein response in diabetes. Rajarshi Ghosh, et al. Mol Metab. 2019 Sep;27(Suppl):S60-S68. PMC6768499, F1

‘A’- to ‘T’-UPR conversions may promote β-cell death in diabetes. During ER stress, adaptive UPR outputs maintain cellular homeostasis. If ER stress remains unmitigated, terminal UPR signaling drives destructive outputs culminating in β-cell apoptosis. Declining β-cell mass elevates workload/ER stress in remaining β-cells in vicious cycles promoting diabetes. These principles may be a unifying feature in monogenetic and polygenetic forms of diabetes (both rare and common). In various UPR gene mutations, loss of function of critical UPR components (e.g., PERK) dysregulates the pathway leading to infantile diabetes. Gain-of-function proteotoxicity accompanies mutant proinsulin expression in the MIDY syndrome caused by the (C96Y) Akita variant. In T1D, islet immune cell infiltration elevates ER stress in β-cells. Peripheral insulin resistance elevates β-cell overwork in T2D. It is conceivable that similar events that occur in the murine models drive β-cell degeneration in human T1D and T2D.

Possible Homo sapiens genes, matched automatically to the figure's text: EIF2AK3, CDK11B, PDIA3, KIR2DL3, PKM, PRIM2, DNAJC3, PSMD3, RAD23B, IFIT5, H3P20, FBN1, NEUROD1, HNF1B
